difructose anhydride III
Homo sapiens, Comparative Toxicogenomics Database, MeSH C087758

Difructose anhydride III affects the localization of protein:
- CLDN1 (PMID 16566947)
